rosmarinic acid biosynthesis I

Organisms with evidence: Lithospermum erythrorhizon, Coleus scutellarioides, Anchusa officinalis
Source: PlantCyc 17.0

Reaction steps:
1. L-phenylalanine => trans-cinnamate + ammonium (EC 4.3.1.25, 4.3.1.24; PHENYLALANINE-AMMONIA-LYASE-RXN)
   enzyme: phenylalanine ammonia lyase [Arabidopsis thaliana], encoded by PAL1 (AT2G37040); evidence: PMID 7888622
2. trans-cinnamate + dioxygen + a reduced [NADPH-hemoprotein reductase] => 4-coumarate + H2O + an oxidized [NADPH-hemoprotein reductase] (EC 1.14.14.91; TRANS-CINNAMATE-4-MONOOXYGENASE-RXN)
   enzyme: cinnamate 4-hydroxylase [Arabidopsis thaliana], encoded by ATC4H (AT2G30490); located in endoplasmic reticulum; evidence: PMID 9085571. Note: The cDNA encoding cinnamate-4-hydroxylase (C4H - CYP73A5) was isolated from Arabidopsis thaliana and recombinantly expressed in insect cells, and its function demonstrated. The enzyme is encoded by a single-copy gene and appears to be coordinatedly expressed with other genes coding for enzymes such as phenylalanin-ammonium-lyase (PAL) and cinnamoyl-ligases (4CL).
3. 4-coumarate + coenzyme A + ATP => (E)-4-coumaroyl-CoA + AMP + pyrophosphate (EC 6.2.1.12; 4-COUMARATE--COA-LIGASE-RXN)
   enzyme: 4-coumarate coenzyme A ligase [Lithospermum erythrorhizon], encoded by LE4CL-1; activated by Mg2+ (allosteric); evidence: PMID 8564301, 12232327. Note: 4-coumarate coenzyme A ligase (4CL) is the first enzyme involved in the conversion of 4-coumarate to 4-hydroxybenzoate, an important intermediate in the biosynthesis of quinones, general phenylpropanoid biosynthesis, and lignin biosynthesis. Two near full-length cDNAs (LE4CL-1, LE4CL-2), which encode 4-coumarate coenzyme A ligase (4CL), were cloned from a library of Lithospermum erythrorhizon. Genomic southern blot experiments suggested that there are probably three copies of LE4CL-1, whose transcription level was higher than that of LE4CL-2, in the Lithospermum erythrorhizon genome. The enzyme activity was demonstrated in cell free extracts, and was dependent on ATP, Mg2+, and coenzyme A.
   enzyme: 4-coumarate coenzyme A ligase [Arabidopsis thaliana], encoded by 4CL5 (AT3G21230)
   enzyme: 4-Coumarate:coenzyme A ligase [Sorghum bicolor], encoded by Sb04g005210.1; evidence: PMID 22313236. Note: 4-coumarate:CoA ligase (4CL) catalyzes the formation of 4-coumaroyl CoA, a precursor of monolignols. Phylogenetic analysis of the sorghum genome revealed 24 4CL(-like) proteins, five of which cluster with bona fide 4CLs from other species. Using a map-based cloning approach and analysis of two independent mutant alleles, the sorghum brown midrib2 (bmr2) locus was shown to encode 4CL. In vitro enzyme assays indicated that its preferred substrate is 4-coumarate. Missense mutations in the two bmr2 alleles result in loss of 4CL activity, probably as a result of improper folding as indicated by molecular modeling. Bmr2 is the most highly expressed 4CL in sorghum stems, leaves and roots, both at the seedling stage and in pre-flowering plants, but the products of several paralogs also display 4CL activity and compensate for some of the lost activity. The contribution of the paralogs varies between developmental stages and tissues. Gene expression assays indicated that Bmr2 is under auto-regulatory control, as reduced 4CL activity results in over-expression of the defective gene. Several 4CL paralogs are also up-regulated in response to the mutation.
   enzyme: 4-coumarate--CoA ligase [Oryza sativa], encoded by LOC_Os02g08100.1 (LOC_Os02g08100); evidence: PMID 21807887. Note: 4-Coumarate:coenzyme A ligase (4CL; EC 6.2.1.12) is a key enzyme in the phenylpropanoid metabolic pathways for monolignol and flavonoid biosynthesis. Its function is not completely understood in monocotyledons, which display a different monolignol composition and phenylpropanoid profile. In this study, five members of the 4CL gene family in the rice (Oryza sativa) genome were cloned and analyzed. Suppression of the expression of one of them, Os4CL3, resulted in significant lignin reduction, shorter plant growth, and other morphological changes. The 4CL-suppressed transgenics also displayed decreased panicle fertility, which may be attributed to abnormal anther development as a result of disrupted lignin synthesis. This study demonstrates that the rice 4CLs exhibit different in vitro catalytic properties from those in dicots and that 4CL-mediated metabolism in vivo may play important roles in regulating a broad range of biological events over the course of rice growth and development.
   enzyme: 4-coumarate--CoA ligase [Petroselinum crispum], encoded by 4CL2; evidence: PMID 921295, 3169018, 23644174. Note: There are two 4-coumarate:CoA ligase (4CL) isoenzymes in parsley (Petroselinum crispum, enoded by the 4CL1 and 4CL2 genes. The enzymes are specific for cinnamate and its ring-substituted derivatives. Similar activity has been observed with 4-coumarate and ferulate. The enzymes activity increases greatly upon irradiation of the cells. Near full-length cDNAs corresponding to the two genes have been sequenced and their primary structures were deduced. In order to purify the enzymes, RNA isolated from elicitor-treated cells was translated in vitro, and the products were immunoprecipitated with 4CL-specific antiserum and separated by two-dimensional polyacrylamide-gel electrophoresis. The two isoenzymes, which are nearly identical in their primary structures, are indistinguishable with regard to substrate specificity. The 4CL2 gene has been cloned and expressed in Escherichia coli for multiple projects aimed at the recombinant production of flavonoids [PMID 17468269, 23644174].
   enzyme: 4-coumarate:coenzyme A ligase [Pinus massoniana], encoded by 4CL1. Note: The coumarate:coenzyme A ligase 1 gene, isolated from Pinus massoniana Lamb (Pm4CL1), was functionally characterized using transgenic tobacco (Nicotiana tabacum L.) as a model plant. Results revealed that 4CL1 enzyme activity and lignin content in most antisense Pm4CL1 transgenic tobacco lines were decreased as compared to wild-type. In contrast, in the sense Pm4CL1 transgenic tobacco lines, average 4CL1 enzyme activity and lignin content were increased. These results support the participation of Pm4CL1 in lignin biosynthesis in P. massoniana.
   enzyme: 4-coumarate-CoA ligase [Arabidopsis thaliana], encoded by 4CL1 (AT1G51680), 4CL2 (AT3G21240), 4CL3 (AT1G65060); evidence: PMID 10417722. Note: 4-coumarate coenzyme A ligase is encoded by a gene family of three members, 4CL1, 4CL2 and 4CL3. The 4CL1, 4CL2 and 4CL3 proteins were expressed in E. coli where they were shown to have different substrate specificities. 4CL1 has higher substrate specificity for 4-coumarate and caffeate than ferulate. 4CL2 has higher specificity for caffeate than coumarate, and ferulate is not a substrate of 4CL2. 4CL3 has higher specificity for 4-coumarate than caffeate and ferulate. All three proteins are also able to convert cinnamate, albeit with low efficiency, and none would convert sinapate.
   enzyme: 4-coumarate coenzyme A ligase [Arabidopsis thaliana], encoded by 4CL1 (AT1G51680); evidence: PMID 10417722. Note: 4-coumarate coenzyme A ligase is encoded by a gene family of three members, 4CL1, 4CL2 and 4CL3. The 4CL1, 4CL2 and 4CL3 proteins were expressed in E. coli where they were shown to have different substrate specificities. 4CL1 has higher substrate specificity for 4-coumarate and caffeate than ferulate. 4CL2 has higher specificity for caffeate than coumarate, and ferulate is not a substrate of 4CL2. 4CL3 has higher specificity for 4-coumarate than caffeate and ferulate. All three proteins are also able to convert cinnamate, albeit with low efficiency, and none would convert sinapate.
   enzyme: 4-Coumarate:coenzyme A ligase [Panicum virgatum], encoded by Pavirv00037939m; evidence: PMID 21790609. Note: 4-Coumarate:coenzyme A ligase (4CL) is one of the key enzymes involved in the monolignol biosynthethic pathway. Two homologous 4CL genes, Pv4CL1 and Pv4CL2, were identified in switchgrass (Panicum virgatum) through phylogenetic analysis. Gene expression patterns and enzymatic activity assays suggested that Pv4CL1 is involved in monolignol biosynthesis. Stable transgenic plants were obtained with Pv4CL1 down-regulated. RNA interference of Pv4CL1 reduced extractable 4CL activity by 80%, leading to a reduction in lignin content with decreased guaiacyl unit composition. Altered lignification patterns in the stems of RNAi transgenic plants were observed with phloroglucinol-HCl staining. The transgenic plants also had uncompromised biomass yields. The results supports that Pv4CL1, but not Pv4CL2, is the key 4CL isozyme involved in lignin biosynthesis.
   enzyme: 4-coumarate coenzyme A ligase [Lithospermum erythrorhizon], gene not recorded
   enzyme: 4-coumarate:CoA ligase [Hypericum calycinum], encoded by CNL; activated by K+, Mg2+; located in peroxisome; evidence: PMID 22992510. Note: CNL has cinnamate:CoA ligase activity based on in vitro assays. Though CNL can act on a number of substrates, the level of activity is substantially reduced when compounds other than trans-cinnamate are used in the assay. For example, CoA ligase activity is drops by almost 80% when 4-coumarate is used as the substrate. Transcripts of CNL are up-regulated following treatment with a yeast elicitor and prior to production of the hyperxanthone E phytoalexin suggesting that this enzyme helps to shunt trans-cinnamate towards benzenoid compound biosynthesis, such as hyperxanthone E biosynthesis, and away from phenylpropanoid biosynthesis. The activity of this enzyme depends on Mg2+ and K+. Optimal concentrations for these cations are 2.5 and 100 mM, respectively.
   enzyme: 4-coumarate:CoA ligase [Petunia x hybrida], encoded by CNL; located in peroxisome; evidence: PMID 22649270, 22771854. Note: CNL (CiNnamate:CoA Ligase),also known as AAE (Acyl Activating Enzyme), is believed to perform the first committed step in a benzenoid biosynthetic route in Petunia x hybrida [PMID 22771854, 22649270]. Recombinant His-tagged CNL affinity-purified from E.coli showed activity with 4-coumarate, trans-caffeate, and trans-cinnamate in vitro. But, it had the highest affinity for and highest catalytic activity with trans-cinnamate suggesting that this is the preferred endogenous substrate for this enzyme. CNL/AAE did not show any activity with ferulic acid, benzoic acid, or short, medium, or long-chain fatty acids. Its cinnamate:CoA ligase activity was further supported through experiments performed using a chemically refolded recombinant preparation of CNL derived from a cDNA that gives rise to a shorter protein. Several additional types of evidence support the identity of CNL/AAE as a trans-cinnamate:CoA ligase. First, changes in AAE transcripts levels seem to match those observed for other enzymes participating in the floral volatile benzenoid/phenylpropanoid biosynthetic pathway and CNL/AAE transcripts are similarly expressed at a notably higher level in petal limb tissue. Second, RNAi-based analyses reveal that knocking down CNL/AAE transcript levels compromise the ability of the plants to produce benzenoid compounds downstream of benzoyl-CoA such as phenylethylbenzoate and benzylbenzoate. Finally, CNL/AAE localizes to the peroxisome consistent with the localization of another enzyme in this pathway [PMID 22649270, 22771854, 19659733].
4. (E)-4-coumaroyl-CoA + (R)-3-(4-hydroxyphenyl)lactate => 4-coumaroyl-4'-hydroxyphenyllactate + coenzyme A (EC 2.3.1; RXN-7626)
   enzyme: rosmarinic acid synthase [Coleus scutellarioides], gene not recorded; inhibited by p-hydroxymercuribenzoate, 3-(4-hydroxyphenyl)pyruvate, (S)-3,4-dihydroxyphenyllactate, (R)-rosmarinate, coenzyme A (noncompetitive)
5. 4-coumaroyl-4'-hydroxyphenyllactate + a reduced [NADPH-hemoprotein reductase] + dioxygen => caffeoyl-4'-hydroxyphenyllactate + an oxidized [NADPH-hemoprotein reductase] + H2O (EC 1.14.14; RXN-7628)
   enzyme: 4-coumaroyl-4'-hydroxyphenyllactate 3-hydroxylase [Coleus scutellarioides], gene not recorded; inhibited by miconazole, metyrapone, ancymidol, tetcyclacis
   enzyme: 4-coumaroyl-4'-hydroxyphenyllactate 3-hydroxylase [Lithospermum erythrorhizon], encoded by CYP98A6; activated by (-)-methyl jasmonate
6. caffeoyl-4'-hydroxyphenyllactate + a reduced [NADPH-hemoprotein reductase] + dioxygen => (R)-rosmarinate + an oxidized [NADPH-hemoprotein reductase] + H2O (EC 1.14.14; RXN-7629)
   enzyme: hydroxycinnamoyl-4'-hydroxyphenyllactate 3'-hydroxylase [Coleus scutellarioides], gene not recorded; inhibited by metyrapone, tetcyclacis, miconazole
7. 4-coumaroyl-4'-hydroxyphenyllactate + a reduced [NADPH-hemoprotein reductase] + dioxygen => 4-coumaroyl-3',4'-dihydroxyphenyllactate + an oxidized [NADPH-hemoprotein reductase] + H2O (EC 1.14.14; RXN-7630)
   enzyme: hydroxycinnamoyl-4'-hydroxyphenyllactate 3'-hydroxylase [Coleus scutellarioides], gene not recorded; inhibited by metyrapone, miconazole, tetcyclacis
   follows step 4
8. 4-coumaroyl-3',4'-dihydroxyphenyllactate + a reduced [NADPH-hemoprotein reductase] + dioxygen => (R)-rosmarinate + an oxidized [NADPH-hemoprotein reductase] + H2O (EC 1.14.14; RXN-7631)
   enzyme: 4-coumaroyl-4'-hydroxyphenyllactate 3-hydroxylase [Coleus scutellarioides], gene not recorded; inhibited by ancymidol, metyrapone, miconazole, tetcyclacis
9. L-tyrosine + 2-oxoglutarate <=> 3-(4-hydroxyphenyl)pyruvate + L-glutamate (EC 2.6.1.1, 2.6.1.57, 2.6.1.5, 2.6.1.27; TYROSINE-AMINOTRANSFERASE-RXN)
   enzyme: aromatic-amino-acid transaminase [Arabidopsis thaliana], encoded by ACS12 (AT5G51690); evidence: PMID 12968022. Note: When recombinantly expressed in E. coli, this enzyme was shown not to have ACS activity.
   enzyme: L-tyrosine:2-oxoglutarate aminotransferase [Arabidopsis thaliana], encoded by TAA1 (AT1G70560); evidence: PMID 18394996, 18394997. Note: The TAA1 protein is involved in the formation of indole-3-pyruvate, a precursor to indole-3-acetate (IAA), a biologically important auxin that acts as a phytohormone in many plant species [PMID 18394996, 18394997, 15749753]. In vitro assays reveal that this pyridoxal 5'-phosphate (PLP)-dependent aminotransferase can act on a number of different L-amino acids, including L-phenylalaine, L-tyrosine, L-leucine, L-alanine, L-methionine, and L-glutamine using either pyruvate or 2-oxoglutarate as a cosubstrate. However, enzymatic assays, in silico docking experiments, and mutant phenotypic analyses all suggest that L-tryptophan is the in vivo substrate for this enzyme [PMID 18394996, 18394997]. TAA1 has a Km of 0.29 mM and a Vmax of 12.9 μM/min when tested with L-tryptophan and pyruvate. It is unclear whether pyruvate or 2-oxoglutarate is the more biologically relevant cosubstrate for this enzyme. The gene encoding this protein was identified in screens for shade avoidance mutants and mutants with a weak ethylene insensitivity suggesting that the auxin synthesized through a TAA1-mediated pathway is particularly important for the responses to specific environmental and hormonal stimuli. In addition, normal developmental processes, such as embryogenesis, that require proper auxin levels, are disrupted when TAA1 and one or more of its closely related family members (i.e. TAR1 and TAR2) are knocked-out in Arabidopsis plants. This enzyme activity appears to be widely distributed in the plant kingdom, based on the ability of enzymatic extracts from 30 different species distributed among 16 families, to catalyze the formation of IPA in a transaminase reaction. Three species of algae also have this activity.
   enzyme: tyrosine aminotransferase [Anchusa officinalis], gene not recorded; inhibited by α-aminooxy-β-phenylpropanoate, carboxymethoxylamine, (R)-3-(3,4-dihydroxyphenyl)lactate
   enzyme: L-tyrosine transaminase [Berberis stolonifera], gene not recorded; activated by pyridoxal 5'-phosphate. Note: L-tyrosine and L-dopa transamination were first reported from Papaver somniferum. A later study found that both activities occur in cell cultures of a large number of species known to produce isoquinoline alkaloids. Activity was highest in Berberis wilsoniae, Berberis stolonifera, Thalictrum delavayi and Meconopsis cambrica. The enzyme from Berberis stolonifera was partially purified and assayed in the presence of pyridoxal 5'-phosphate and 2-oxoglutarate. The enzyme had a pH optimum of 7.5, and was slightly less active with L-dopa (85%) compared with L-tyrosine.
   enzyme: tyrosine aminotransferase [Anchusa officinalis], gene not recorded; inhibited by (R)-3-(3,4-dihydroxyphenyl)lactate, α-aminooxy-β-phenylpropanoate, carboxymethoxylamine
   enzyme: tyrosine aminotransferase [Prunella vulgaris], encoded by tat; located in cytosol; evidence: PMID 28687763. Note: A tyrosine aminotransferase involved in rosmarinic acid biosynthesis was isolated from Prunella vulgaris, a popular medicinal plant. The gene encoding the protein was identified based on its homology to orthologous enzymes. Transcription occurred in all tested organs (roots, stems, leaves, and spikes), with the highest transcription in root tissues, followed by leaves. The enzyme was localized to the cytoplasm. The gene was cloned and expressed in Escherichia coli, and the recombinan enzyme was purified and characterized. The enzyme could use L-tyrosine, L-phenylalanine, and L-tryptophan to varying degrees as amino donors and use 2-oxoglutarate, pyruvate, oxaloacetate, and phenylpyruvate to diverse degrees as amino acceptors. However, with With 2-oxoglutarate as the amino acceptor, the enzyme had a clear preference for L-tyrosine. The catalytic efficiency (kcat/Km) for L-tyrosine was 20- and 23-fold greater than that of L-phenylalanine and L-tryptophan. By using an antisense/sense expression-based approach it was possible to show that reduced expression of the enzyme resulted in a decrease in rosmarinate levels by 36–92%.
10. 3-(4-hydroxyphenyl)pyruvate + NAD(P)H + H+ => (R)-3-(4-hydroxyphenyl)lactate + NAD(P)+ (EC 1.1.1.237; 1.1.1.222-RXN)
   enzyme: hydroxyphenylpyruvate reductase [Coleus scutellarioides], encoded by HPPR; inhibited by pyruvate (competitive), (R)-rosmarinate (competitive), (E)-4-coumaroyl-CoA

Genes (16): PAL1, ATC4H, LE4CL-1, 4CL5, Sb04g005210, LOC_Os02g08100.1, 4CL2, 4CL1, Pavirv00037939m, 4CL3, CNL, CYP98A6, ACS12, TAA1, tat, HPPR

Identifier: PWY-5048
Pathway class: Rosmarinate Biosynthesis
Part of: superpathway of rosmarinic acid biosynthesis
Linked pathways: L-tyrosine -> rosmarinic acid biosynthesis II -> L-tyrosine biosynthesis II
Expected taxonomic range: Tracheophyta
References: PMID 12482446, 12721853, 16133208, 11943155, 5484678, 15284489

Summary:
General background: Rosmarinic acid (RA) is an ester of caffeic acid and 3,4-dihydrophenyllactic acid and is widely spread in species of the Lamiaceae and Boraginaceae [PMID 12482446] but also occurs in lower plants such as ferns and hornworts [PMID 12721853]. Beside rosmarinic acid its 3'-O-β-glucoside (rosmarinic acid 3'-O-β-glucoside) has been identified in the hornwort Anthoceros agrestis [PMID 16133208] accumulating up to 1% of the cell dry weight. Other rosmarinic acid derivatives of biological importance are lithospermic acid, a conjugate of rosmarinic acid and caffeic acid, and lithospermic acid B a dimer of rosmarinic acid [PMID 12482446]. The biosynthesis of rosmarinic acid has been extensively studied for two reasons. Rosmarinic acid has been shown to be a useful compound with regard to medicine virtue and as food additive. In addition, RA is considered as a preformed, constitutively accumulated compound involved in the defense against microbes. The other reason was the challenge to unravel the interesting biosynthesis consisting of two parallel biosynthetic pathways that have to be regulated in a coordinated manner [PMID 11943155]. About the pathway: The first report about the biosynthetic route of rosmarinic acid was published in 1970 [PMID 5484678] demonstrating the involvement of two aromatic amino acids, L-tyrosine and L-phenylalanine in the biogenesis of rosmarinate. Since then the entire pathway has been elucidated, mostly in Coleus blumei (syn. Solenostemon scutellarioides - Lamiaceae family) including most of the involved enzymatic steps. Coumaroyl-CoA is one of the essential components being used for the assembly of rosmarinic acid. It is derived from L-phenylalanine in three well characterized enzymatic steps in plants catalyzed by L-phenylalanine-ammonia-lyase (PAL), cinnamic acid 4-hydroxylase (C4H) and 4-coumaric acid-CoA ligase (4CL) (compare phenylpropanoid biosynthesis, initial reactions). Some of those enzymes have been purified from lower plants like hornworts as well [PMID 12721853] indicating that the general biosynthetic route of rosmarinic acid seems to be identical in higher and lower plants. The other metabolic branch contributing to the biosynthesis of RA originates from L-tyrosine resulting in the formation of 4-hydroxyphenyllactate (4HPL). The two moieties of the parallel pathways are connected by rosmarinic acid synthase (RAS) catalyzing a transesterification reaction. The RAS accepted caffeoyl-CoA and 3,4-dihydroxyphenyllactic acid (DHPL) resulting in the formation of rosmarinic acid. It should be noted that only the R(+)-stereoisomer of 3,4-dihydroxyphenyllactic acid is accepted by the RAS. On the other side 4-coumaroyl-CoA and either DHPL or its monohydroxylated isomer, 4-hydroxyphenyllactic acid (pHPL) was converted to their corresponding coumaroyl-hydroxyphenyllactates. The enzymatic capability of RAS and the precedent enzyme hydroxypuruvate reductase [PMID 15284489] to accept different substrates (mono- or dihydroxylated forms of phenyllactates/phenylacetates) prompted the proposition for a potential second biosynthetic route for RA (rosmarinic acid biosynthesis II). The last steps in this pathway are catalyzed by two cytochrome P450 dependent monooxygenases introducing hydroxyl groups to the 3- and 3'-position of 4-coumaroyl-4'-hydroxyphenyllactate [PMID 11943155]. Whereas the 3-hydroxylation of this hydroxycinnamic acid ester has been established the 3'-hydroxylation has yet to be fully characterized.
